Mapk8
Rattus norvegicus, iPTMnet

Note: the organism is that of the substrates

Substrates (phosphorylation sites) (3):
- Akt1 (AKT serine/threonine kinase 1): T450 (SIGNOR); PMID 16306447
- Irs1 (insulin receptor substrate 1): S307 (SIGNOR); PMID 12510059
- Pxn (paxillin): S207 (SIGNOR); PMID 12853963
